SBML model, repository saran-pankaew/CRC_model: CRC_model_20230413_noSurvival


Species
- CDK1: levels 0-1
- CDK2: levels 0-1
- Proliferation: levels 0-1
- CASP3: levels 0-1
- BCL2: levels 0-1
- Apoptosis: levels 0-1
- ATR: levels 0-1
- ATM: levels 0-1
- RS: levels 0-1. It seems that this node only needs the activation from CDC6... We have to think more of the way to better parameterized this node...
- Mitotic_Catastrophe: levels 0-1
- NFkB: levels 0-1
- LEF1: levels 0-1
- FGFR: levels 0-1; fixed
- EGF: levels 0-1; fixed
- TGFb: levels 0-1; fixed
- DSB_SSB: levels 0-1; fixed
- RAS: levels 0-1
- EGFR: levels 0-1
- SOS1: levels 0-1
- BRAF: levels 0-1
- ERK_1_2: levels 0-1
- MEK_1_2: levels 0-1
- p38: levels 0-1
- TP53: levels 0-1
- TAK1: levels 0-1
- CHEK1: levels 0-1
- MK2: levels 0-1
- CDC25B_C: levels 0-1
- CHEK2: levels 0-1
- CDC25A: levels 0-1
- CDK4_6: levels 0-1
- MYC: levels 0-1
- CDKN1A: levels 0-1
- Wnt: levels 0-1; fixed
- JNK: levels 0-1
- AKT: levels 0-1
- MTORC1: levels 0-1
- p21: levels 0-1
- GSK3B: levels 0-1
- CHUK: levels 0-1
- STAT3: levels 0-1
- S6: levels 0-1
- PI3K: levels 0-1
- MTORC2: levels 0-1
- IFNAR: levels 0-1
- NLK: levels 0-1
- IkB: levels 0-1
- CASP8: levels 0-1
- TRAF6: levels 0-1
- SMAD4: levels 0-1
- CDC6: levels 0-1
- bCAT: levels 0-1
- JUN: levels 0-1
- TNF: levels 0-1; fixed
- IRAK4: levels 0-1
- IKK: levels 0-1
- IL6: levels 0-1; fixed
- JAK: levels 0-1
- PTPN1: levels 0-1
- BCL2L11: levels 0-1
- FOXO1: levels 0-1
- IFNA: levels 0-1; fixed
- FADD: levels 0-1
- PDK1: levels 0-1
- IL1R1: levels 0-1; fixed
- MYD88: levels 0-1
- DNA_repair: levels 0-1
- PLK1: levels 0-1
- PKMYT1: levels 0-1
- Wee1: levels 0-1
- pRB: levels 0-1
- E2F1: levels 0-1
- APC: levels 0-1

Logical rules
- CDK1: level 1 if CDK2 = 1 and CDC25B_C = 0 and CDC25A = 1 and PKMYT1 = 0 and Wee1 = 0 or CDK2 = 1 and CDC25B_C = 1 and PKMYT1 = 0 and Wee1 = 0; otherwise 0
   inputs: CDK2 (activates), CDC25B_C (activates), CDC25A (activates), PKMYT1 (inhibits), Wee1 (inhibits)
- CDK2: level 1 if CDC25A = 0 and CDK4_6 = 1 and CDKN1A = 0 and p21 = 0 and E2F1 = 1 or CDC25A = 1 and CDK4_6 = 1 and CDKN1A = 0 and p21 = 0; otherwise 0
   inputs: CDC25A (activates), CDK4_6 (activates), CDKN1A (inhibits), p21 (inhibits), E2F1 (activates)
- Proliferation: level 1 if CDK1 = 0 and CDK2 = 1 or CDK1 = 1; otherwise 0
   inputs: CDK1 (activates), CDK2 (activates)
- CASP3: level 1 if p38 = 0 and TP53 = 0 and AKT = 0 and CASP8 = 1 or p38 = 0 and TP53 = 1 and AKT = 0; otherwise 0
   inputs: p38 (inhibits), TP53 (activates), AKT (inhibits), CASP8 (activates)
- BCL2: level 1 if ERK_1_2 = 0 and JNK = 1 and BCL2L11 = 0 or ERK_1_2 = 1 and BCL2L11 = 0; otherwise 0
   inputs: ERK_1_2 (activates), JNK (activates), BCL2L11 (inhibits)
- Apoptosis: level 1 if CASP3 = 1 and BCL2 = 0; otherwise 0
   inputs: CASP3 (activates), BCL2 (inhibits)
- ATR: level 1 if DSB_SSB = 1; otherwise 0
   inputs: DSB_SSB (activates)
- ATM: level 1 if DSB_SSB = 1; otherwise 0
   inputs: DSB_SSB (activates)
- RS: level 1 if CHEK1 = 0 and CDC6 = 1; otherwise 0
   inputs: CHEK1 (inhibits), CDC6 (activates)
- Mitotic_Catastrophe: level 1 if CDK1 = 0 and CDK2 = 1 and RS = 1 and DSB_SSB = 1 or CDK1 = 1 and RS = 1 and DSB_SSB = 1; otherwise 0
   inputs: CDK1 (activates), CDK2 (activates), RS (activates), DSB_SSB (activates)
- NFkB: level 1 if AKT = 0 and GSK3B = 0 and CHUK = 0 and NLK = 1 and IkB = 0 or AKT = 0 and GSK3B = 1 and CHUK = 0 and IkB = 0 or AKT = 1 and CHUK = 0 and IkB = 0; otherwise 0
   inputs: AKT (activates), GSK3B (activates), CHUK (inhibits), NLK (activates), IkB (inhibits)
- LEF1: level 1 if NLK = 0 and SMAD4 = 0 and bCAT = 1 or NLK = 0 and SMAD4 = 1; otherwise 0
   inputs: NLK (inhibits), SMAD4 (activates), bCAT (activates)
- RAS: level 1 if FGFR = 0 and RAS = 0 and EGFR = 0 and SOS1 = 1 or FGFR = 0 and RAS = 0 and EGFR = 1 or FGFR = 0 and RAS = 1 or FGFR = 1; otherwise 0
   inputs: FGFR (activates), RAS (activates), EGFR (activates), SOS1 (activates)
- EGFR: level 1 if EGF = 1 and ERK_1_2 = 0; otherwise 0
   inputs: EGF (activates), ERK_1_2 (inhibits)
- SOS1: level 1 if IL6 = 1; otherwise 0
   inputs: IL6 (activates)
- BRAF: level 1 if RAS = 1 and ERK_1_2 = 0; otherwise 0
   inputs: RAS (activates), ERK_1_2 (inhibits)
- ERK_1_2: level 1 if MEK_1_2 = 1 and p38 = 0; otherwise 0
   inputs: MEK_1_2 (activates), p38 (inhibits)
- MEK_1_2: level 1 if BRAF = 1; otherwise 0
   inputs: BRAF (activates)
- p38: level 1 if DSB_SSB = 1 and MEK_1_2 = 1 and TP53 = 0 and TAK1 = 1; otherwise 0
   inputs: DSB_SSB (activates), MEK_1_2 (activates), TP53 (inhibits), TAK1 (activates)
- TP53: level 1 if CHEK1 = 1 and CHEK2 = 1 and AKT = 0; otherwise 0
   inputs: CHEK1 (activates), CHEK2 (activates), AKT (inhibits)
- TAK1: level 1 if TGFb = 0 and Wnt = 0 and TRAF6 = 1 or TGFb = 0 and Wnt = 1 or TGFb = 1; otherwise 0
   inputs: TGFb (activates), Wnt (activates), TRAF6 (activates)
- CHEK1: level 1 if ATR = 1 and PLK1 = 0; otherwise 0
   inputs: ATR (activates), PLK1 (inhibits)
- MK2: level 1 if p38 = 1; otherwise 0
   inputs: p38 (activates)
- CDC25B_C: level 1 if CDK1 = 1 and CHEK1 = 0 and MK2 = 0; otherwise 0
   inputs: CDK1 (activates), CHEK1 (inhibits), MK2 (inhibits)
- CHEK2: level 1 if ATM = 0 and PLK1 = 1 or ATM = 1 and PLK1 = 0; otherwise 0
   inputs: ATM (dual effect), PLK1 (dual effect)
- CDC25A: level 1 if CHEK1 = 0 and MK2 = 0 and CHEK2 = 0; otherwise 0
   inputs: CHEK1 (inhibits), MK2 (inhibits), CHEK2 (inhibits)
- CDK4_6: level 1 if NFkB = 0 and LEF1 = 0 and p38 = 0 and MYC = 0 and GSK3B = 0 and CHUK = 0 and STAT3 = 1 or NFkB = 0 and LEF1 = 0 and p38 = 0 and MYC = 1 and GSK3B = 0 and CHUK = 0 or NFkB = 0 and LEF1 = 0 and p38 = 1 and GSK3B = 0 and CHUK = 0 or NFkB = 0 and LEF1 = 1 and GSK3B = 0 and CHUK = 0 or NFkB = 1 and GSK3B = 0 and CHUK = 0; otherwise 0
   inputs: NFkB (activates), LEF1 (activates), p38 (activates), MYC (activates), GSK3B (inhibits), CHUK (inhibits), STAT3 (activates)
- MYC: level 1 if LEF1 = 0 and ERK_1_2 = 0 and AKT = 0 and SMAD4 = 0 and PLK1 = 0 and E2F1 = 1 or LEF1 = 0 and ERK_1_2 = 0 and AKT = 0 and SMAD4 = 0 and PLK1 = 1 or LEF1 = 0 and ERK_1_2 = 0 and AKT = 1 and SMAD4 = 0 or LEF1 = 0 and ERK_1_2 = 1 and SMAD4 = 0 or LEF1 = 1 and SMAD4 = 0; otherwise 0
   inputs: LEF1 (activates), ERK_1_2 (activates), AKT (activates), SMAD4 (inhibits), PLK1 (activates), E2F1 (activates)
- CDKN1A: level 1 if TP53 = 0 and MYC = 0 and SMAD4 = 1 or TP53 = 1 and MYC = 0; otherwise 0
   inputs: TP53 (activates), MYC (inhibits), SMAD4 (activates)
- JNK: level 1 if ERK_1_2 = 0 and p38 = 0 and TAK1 = 0 and Wnt = 1 or ERK_1_2 = 0 and p38 = 0 and TAK1 = 1 or ERK_1_2 = 1 and p38 = 0; otherwise 0
   inputs: ERK_1_2 (activates), p38 (inhibits), TAK1 (activates), Wnt (activates)
- AKT: level 1 if CASP3 = 0 and TP53 = 0 and PI3K = 1 and MTORC2 = 1; otherwise 0
   inputs: CASP3 (inhibits), TP53 (inhibits), PI3K (activates), MTORC2 (activates)
- MTORC1: level 1 if AKT = 1; otherwise 0
   inputs: AKT (activates)
- p21: level 1 if TP53 = 1 and MYC = 0 and AKT = 0; otherwise 0
   inputs: TP53 (activates), MYC (inhibits), AKT (inhibits)
- GSK3B: level 1 if p38 = 0 and AKT = 0; otherwise 0
   inputs: p38 (inhibits), AKT (inhibits)
- CHUK: level 1 if TAK1 = 0 and AKT = 1; otherwise 0
   inputs: TAK1 (inhibits), AKT (activates)
- STAT3: level 1 if TGFb = 0 and JNK = 0 and MTORC1 = 0 and JAK = 1 and PTPN1 = 0 or TGFb = 0 and JNK = 0 and MTORC1 = 1 and PTPN1 = 0 or TGFb = 0 and JNK = 1 and PTPN1 = 0 or TGFb = 1 and PTPN1 = 0; otherwise 0
   inputs: TGFb (activates), JNK (activates), MTORC1 (activates), JAK (activates), PTPN1 (inhibits)
- S6: level 1 if MTORC1 = 1; otherwise 0
   inputs: MTORC1 (activates)
- PI3K: level 1 if TGFb = 0 and RAS = 0 and EGFR = 0 and IFNAR = 1 or TGFb = 0 and RAS = 0 and EGFR = 1 or TGFb = 0 and RAS = 1 or TGFb = 1; otherwise 0
   inputs: TGFb (activates), RAS (activates), EGFR (activates), IFNAR (activates)
- MTORC2: level 1 if S6 = 0 and PI3K = 1; otherwise 0
   inputs: S6 (inhibits), PI3K (activates)
- IFNAR: level 1 if IFNA = 1; otherwise 0
   inputs: IFNA (activates)
- NLK: level 1 if TAK1 = 1; otherwise 0
   inputs: TAK1 (activates)
- IkB: level 1 if CASP3 = 0 and IKK = 0 or CASP3 = 1 and IkB = 0 and IKK = 0 or CASP3 = 1 and IkB = 1; otherwise 0
   inputs: CASP3 (activates), IkB (activates), IKK (inhibits)
- CASP8: level 1 if FADD = 1; otherwise 0
   inputs: FADD (activates)
- TRAF6: level 1 if TNF = 0 and IRAK4 = 1 or TNF = 1; otherwise 0
   inputs: TNF (activates), IRAK4 (activates)
- SMAD4: level 1 if TGFb = 0 and ERK_1_2 = 1 and PDK1 = 0 or TGFb = 1 and PDK1 = 0; otherwise 0
   inputs: TGFb (activates), ERK_1_2 (activates), PDK1 (inhibits)
- CDC6: level 1 if BRAF = 1 and MYC = 1 and PLK1 = 0; otherwise 0
   inputs: BRAF (activates), MYC (activates), PLK1 (inhibits)
- bCAT: level 1 if Wnt = 1 and GSK3B = 0 and APC = 0; otherwise 0
   inputs: Wnt (activates), GSK3B (inhibits), APC (inhibits)
- JUN: level 1 if ERK_1_2 = 0 and JNK = 1 and GSK3B = 0 or ERK_1_2 = 1 and GSK3B = 0; otherwise 0
   inputs: ERK_1_2 (activates), JNK (activates), GSK3B (inhibits)
- IRAK4: level 1 if MYD88 = 1; otherwise 0
   inputs: MYD88 (activates)
- IKK: level 1 if TAK1 = 1; otherwise 0
   inputs: TAK1 (activates)
- JAK: level 1 if IFNAR = 0 and IL6 = 1 or IFNAR = 1; otherwise 0
   inputs: IFNAR (activates), IL6 (activates)
- PTPN1: level 1 if EGFR = 1; otherwise 0
   inputs: EGFR (activates)
- BCL2L11: level 1 if FOXO1 = 1; otherwise 0
   inputs: FOXO1 (activates)
- FOXO1: level 1 if AKT = 0 and IKK = 0; otherwise 0
   inputs: AKT (inhibits), IKK (inhibits)
- FADD: level 1 if TNF = 1; otherwise 0
   inputs: TNF (activates)
- PDK1: level 1 if PI3K = 1; otherwise 0
   inputs: PI3K (activates)
- MYD88: level 1 if IL1R1 = 1; otherwise 0
   inputs: IL1R1 (activates)
- DNA_repair: level 1 if TP53 = 1; otherwise 0
   inputs: TP53 (activates)
- PLK1: otherwise 0
- PKMYT1: level 1 if JNK = 1 and PLK1 = 0; otherwise 0
   inputs: JNK (activates), PLK1 (inhibits)
- Wee1: level 1 if CDK1 = 0 and CDC25A = 1 and PLK1 = 0; otherwise 0
   inputs: CDK1 (inhibits), CDC25A (activates), PLK1 (inhibits)
- pRB: level 1 if CDK4_6 = 0; otherwise 0
   inputs: CDK4_6 (inhibits)
- E2F1: level 1 if MYC = 0 and pRB = 0 and E2F1 = 1 or MYC = 1 and pRB = 0; otherwise 0
   inputs: MYC (activates), pRB (inhibits), E2F1 (activates)
- APC: otherwise 0